EC 3.4.24.82: ADAMTS-4 endopeptidase (BRENDA) (part 1 of 3)
Reaction: Glutamyl endopeptidase; bonds cleaved include -Thr-Glu-Gly-Glu373-/-Ala-Arg-Gly-Ser- in the interglobular domain of mammalian aggrecan
Class: Hydrolases > Acting on peptide bonds (peptidases) > Metalloendopeptidases
Synonyms: a disintegrin and metalloprotease with thrombospondin motifs-4, a disintegrin and metalloproteinase with thrombospondin motif, a disintegrin and metalloproteinase with thrombospondin motifs-4, a disintegrin and metalloproteinase with thrombospondin-1-like motifs, ADAMTS 4, ADAMTS-1, ADAMTS-4, ADAMTS-4 [a disintegrin and metalloproteinase with thrombospondin motifs-4], ADAMTS-4-2, ADAMTS4, agg-1, aggrecanase, aggrecanase 1, aggrecanase-1, disintegrin and metalloproteinase with thrombospondin motif 4, TS-4

Hughes, C.E.; Buttner, F.H.; Eidenmuller, B.; Caterson, B.; Bartnik, E. Utilization of a recombinant substrate rAgg1 to study the biochemical properties of aggrecanase in cell culture systems (1997), J. Biol. Chem., 272, 20269-20274.
Organisms: Bos taurus, Rattus norvegicus
Natural substrates and products: aggrecan + H2O -> fragments of aggrecan [Rattus norvegicus, Bos taurus]
Substrates and products: recombinant Agg1 + H2O -> fragments of recombinant Agg1 [Bos taurus]; recombinant Agg1 + H2O -> fragments of recombinant Agg1 (rAGG1 is composed of the complete interglobular domain, i.e. IGD, of human aggrecan, flanked by the marker sequences FLAG at the amino terminus and human immunglobulin G1 constant region at the C-terminus) [Rattus norvegicus]
Source tissue: chondrosarcoma cell line [Rattus norvegicus]

Little, C.B.; Flannery, C.R.; Hughes, C.E.; Mort, J.S.; Roughley, P.J.; Dent, C.; Caterson, B. Aggrecanase versus matrix metalloproteinases in the catabolism of the interglobular domain of aggrecan in vitro (1999), Biochem. J., 344, 61-68.
Organisms: Bos taurus, Homo sapiens, Sus scrofa
Source tissue: articular cartilage [Homo sapiens]; articular cartilage (explant culture, stimulation with retinoic acid, interleukin-1 or tumour necrosis factor induces aggrecanase activity) [Sus scrofa, Bos taurus]

Sugimoto, K.; Takahashi, M.; Yamamoto, Y.; Shimada, K.; Tanzawa, K. Identification of aggrecanase activity in medium of cartilage culture (1999), J. Biochem., 126, 449-455.
Organisms: Bos taurus
Substrates and products: aggrecan + H2O -> fragments of aggrecan (Glu373-Ala374 is the major cleavage site, aggrecanase also cleaves at Glu1971-Leu1972, which is located in the gap region in the chondroitin sulfate attachment region, aggrecanase does not cleave at the matrix metalloproteinase site Asn341-Phe342)
Metals and ions: Ca2+ (Ca2+-dependent metalloproteinase)
Inhibitors (-): actinonin (0.01 mg/ml, 61% inhibition); AG3340 (0.00066 mM, 50% inhibition, hydroxamate-based matrix metalloproteinase inhibitor); BB94 (0.000524 mM, 85% inhibition, hydroxamate-based matrix metalloproteinase inhibitor); chondroitin sulfate; CT-1746 (0.000048 mM, 50% inhibition, hydroxamate-based matrix metalloproteinase inhibitor); EDTA (5 mM, complete inhibition); EGTA (5 mM, complete inhibition); glycosaminoglycan; heparin
Specific activity: 5300.0 mg/h/mg protein
Source tissue: articular cartilage
Purification: Q Sepharose, Zn-chelating, ether Toyopearl, Mono S

Tortorella, M.D.; Burn, T.C.; Pratta, M.A.; Abbaszade, I.; Hollis, J.M.; Liu, R.; Rosenfeld, S.A.; Copeland, R.A.; Decicco, C.P.; Wynn, R.; Rockwell, A.; Yang, F.; Duke, J.L.; Solomon, K.; George, H.; Bruckner, R.; Nagase, H.; Itoh, Y.; Ellis, D.M.; Ross, H.; Wiswall, B.H.; Murphy, K.; Hillman, M.C., Jr.; Hollis, G.F.; Arner, E.C.; et al. Purification and cloning of aggrecanase-1: a member of the ADAMTS family of proteins (1999), Science, 284, 1664-1666.
Organisms: Bos taurus, Homo sapiens
Protein: ADAMTS4 (O75173) [Homo sapiens]
Natural substrates and products: aggrecan + H2O -> fragments of aggrecan [Bos taurus]
Substrates and products: aggrecan + H2O -> fragments of aggrecan (aggrecanase-1 does not cleave type II collagen, Tsp, fibronectin, casein or gelatin) [Homo sapiens]
Inhibitors (-): BB-16 (0.000548 mM, 50% inhibition) [Bos taurus]; BB-16 (0.000159 mM, 50% inhibition) [Homo sapiens]; SE206 (0.000137 mM, 50% inhibition) [Bos taurus]; SE206 (0.000076 mM, 50% inhibition) [Homo sapiens]; XS309 (0.002185 mM, 50% inhibition) [Homo sapiens]
Source tissue: brain (mRNA is present in brain tissue) [Homo sapiens]; heart (mRNA is present in heart tissue) [Homo sapiens]; lung (mRNA is present in lung tissue) [Homo sapiens]
Subunits: x * 62000, SDS-PAGE [Bos taurus]
Molecular weight: 62000 Da (x * 62000, SDS-PAGE) [Bos taurus]
Cloning: expression of cDNA in Drosophila S2 cells [Homo sapiens]
Purification: Macro S, gelatin-agarose, affinity purification with bovine tissue inhibitor of metalloproteinases and an aggrecanase-inhibitor resin [Bos taurus]
Names used: ADAMTS-4 [a disintegrin and metalloproteinase with thrombospondin motifs-4] [Bos taurus, Homo sapiens]

Nakamura, H.; Fujii, Y.; Inoki, I.; Sugimoto, K.; Tanzawa, K.; Matsuki, H.; Miura, R.; Yamaguchi, Y.; Okada, Y. Brevican is degraded by matrix metalloproteinases and aggrecanase-1 (ADAMTS4) at different sites (2000), J. Biol. Chem., 275, 38885-38890.
Organisms: Homo sapiens
Protein: ADAMTS4 (O75173)
Substrates and products: brevican + H2O -> fragments of brevican (recombinantrat brevican, recombinant aggrecanase-1 most probably cleaves at Glu395-Ser396)
Source tissue: brain; glioma cell
Subunits: x * 69000, recombinant aggrecanase-1, SDS-PAGE
Molecular weight: 69000 Da (x * 69000, recombinant aggrecanase-1, SDS-PAGE)
Cloning: expression of cDNA in COS-7 cells

Tortorella, M.D.; Pratta, M.; Liu, R.Q.; Austin, J.; Ross, O.H.; Abbaszade, I.; Burn, T.; Arner, E. Sites of aggrecan cleavage by recombinant human aggrecanase-1 (ADAMTS-4) (2000), J. Biol. Chem., 275, 18566-18573.
Organisms: Bos taurus, Homo sapiens
Protein: ADAMTS4 (O75173) [Homo sapiens]
Substrates and products: aggrecan + H2O -> fragments of aggrecan [Bos taurus]; aggrecan + H2O -> fragments of aggrecan (preferred cleavage sites of aggrecanase-1 in descending order: E1667-G1668, E1771-A1772, E1871-L1872, E1480-G1481 and E373-A374) [Homo sapiens]
Cloning: expression of cDNA in Drosophila S2 cells [Homo sapiens]
Purification: recombinant ADAMTS-4 [Homo sapiens]

Tortorella, M.; Pratta, M.; Liu, R.Q.; Abbaszade, I.; Ross, H.; Burn, T.; Arner, E. The thrombospondin motif of aggrecanase-1 (ADAMTS-4) is critical for aggrecan substrate recognition and cleavage (2000), J. Biol. Chem., 275, 25791-25797.
Organisms: Homo sapiens
Protein: ADAMTS4 (O75173)
Substrates and products: aggrecan + H2O -> fragments of aggrecan (the thrombospondin type-1 motif located within the C-terminus of aggrecanase-1 is critical for substrate binding and cleavage)
Inhibitors (-): GGWGPWGPWGD (peptide representing the N-terminal region of the aggrecane TPS-1 motif containign the GAG binding motif, 0.017 mM, 50% inhibition); GGWGPWGPWGDCSRTCGGG (peptide containing both the GAG and CD36 binding motifs of aggrecan, 0.003 mM, 50% inhibition)
Ki: 0.000105 mM for GGWGPWGPWGDCSRTCGGG
Cloning: expression of full length aggrecanase-1 and a C-terminal truncated form lacking the disintegrin and TSP motif in Drosophila S2 cells
Purification: recombinant ADAMTS-4

Satoh, K.; Suzuki, N.; Yokota, H. ADAMTS-4 (a disintegrin and metalloproteinase with thrombospondin motifs) is transcriptionally induced in beta-amyloid treated rat astrocytes (2000), Neurosci. Lett., 289, 177-180.
Organisms: Rattus norvegicus
Protein: Adamts4 (Q9ESP7)
Source tissue: astrocyte (cell culture, expression of aggrecanase-1 mRNA is induced if cells are treated with beta-amyloid); brain

Sandy, J.D.; Westling, J.; Kenagy, R.D.; Iruela-Arispe, M.L.; Verscharen, C.; Rodriguez-Mazaneque, J.C.; Zimmermann, D.R.; Lemire, J.M.; Fischer, J.W.; Wight, T.N.; Clowes, A.W. Versican V1 proteolysis in human aorta in vivo occurs at the Glu441-Ala442 bond, a site that is cleaved by recombinant ADAMTS-1 and ADAMTS-4 (2001), J. Biol. Chem., 276, 13372-13378.
Organisms: Homo sapiens
Protein: ADAMTS4 (O75173) (ADAMTS-1 also cleaves versican and aggrecane)
Substrates and products: aggrecan + H2O -> fragments of aggrecan (both ADAMTS-1 and ADAMTS-4 cleave aggrecan at the Glu441-Ala442 bond); versican + H2O -> fragments of versican (both ADAMTS-1 and ADAMTS-4 cleave native human and recombinant versican at Glu441-A442, ADAMTS-4 is 5-10fold more active than ADAMTS-1)
Cloning: ADAMTS-1
Purification: recombinant ADAMTS-1; recombinant ADAMTS-4
Names used: ADAMTS-1

Bluteau, G.; Conrozier, T.; Mathieu, P.; Vignon, E.; Herbage, D.; Mallein-Gerin, F. Matrix metalloproteinase-1, -3, -13 and aggrecanase-1 and -2 are differentially expressed in experimental osteoarthritis (2001), Biochim. Biophys. Acta, 1526, 147-158.
Organisms: Oryctolagus cuniculus
Protein: ADAMTS-11 (Q9GLK6), ADAMTS-4 (Q9GLK7) (ADAMTS-11 (Q9GLK6): aggrecanase-2; ADAMTS-4 (Q9GLK7): aggrecanase-1)
Source tissue: articular cartilage; meniscus
Cloning: PCR

Flannery, C.R.; Zeng, W.; Corcoran, C.; Collins-Racie, L.A.; Chockalingam, P.S.; Hebert, T.; Mackie, S.A.; McDonagh, T.; Crawford, T.K.; Tomkinson, K.N.; LaVallie, E.R.; Morris, E.A. Autocatalytic cleavage of ADAMTS-4 (aggrecanase-1) reveals multiple glycosaminoglycan-binding sites (2002), J. Biol. Chem., 277, 42775-42780.
Organisms: Homo sapiens
Protein: ADAMTS4 (O75173)
Post-translational modification: proteolytic modification (autocatalytic cleavage, cleavage sites are Lys694-Phe695 and Thr581-Phe582, following incubation at 37°C for 16 h, ADAMTS-4 is detected as isoforms of 68000 Da, 53000 Da and 40000 Da)
Variants: E362Q (active site mutant, no aggrecanase activity, no autocatalytic cleavage)
Subunits: x * 68000, following incubation at 37°C for 16 h, ADAMTS-4 is detected as isoforms of 68000 Da, 53000 Da and 40000 Da
Molecular weight: 68000 Da (x * 68000, following incubation at 37°C for 16 h, ADAMTS-4 is detected as isoforms of 68000 Da, 53000 Da and 40000 Da)
Cloning: expression of ADAMTS-4 in CHO/A2 cells

Gao, G.; Westling, J.; Thompson, V.P.; Howell, T.D.; Gottschall, P.E.; Sandy, J.D. Activation of the proteolytic activity of ADAMTS4 (aggrecanase-1) by C-terminal truncation (2002), J. Biol. Chem., 277, 11034-11041.
Organisms: Homo sapiens, Sus scrofa
Protein: ADAMTS4 (O75173) (ADAMTS stands for: a disintegrin and metalloproteinase with thrombospondin motifs) [Homo sapiens]
Post-translational modification: proteolytic modification (in vivo production of proteolytically active ADAMTS-4 requires removal of the prodomain by a furin-like activity and MMP-mediated removal of a portion of the C-terminal spacer domain) [Homo sapiens]
Cloning: expression of ADAMTS-4 in human chondrosarcoma JJ012 cells [Homo sapiens]

Tortorella, M.D.; Liu, R.Q.; Burn, T.; Newton, R.C.; Arner, E. Characterization of human aggrecanase 2 (ADAM-TS5): substrate specificity studies and comparison with aggrecanase 1 (ADAM-TS4) (2002), Matrix Biol., 21, 499-511.
Organisms: Homo sapiens
Protein: ADAMTS4 (O75173) (ADAMTS stands for: a disintegrin and metalloproteinase with thrombospondin motifs; aggrecanase-2, i.e. ADAMTS-5)
Substrates and products: aggrecan + H2O -> fragments of aggrecan; aggrecan + H2O -> fragments of aggrecan (ADAMTS-5, i.e. aggrecanase-2 cleaves at Glu373-Ala374)
Source tissue: articular cartilage
Cloning: expression of ADAMTS-5 in Drosophila S2 cells

Miller, J.A.; Liu, R.Q.; Davis, G.L.; Pratta, M.A.; Trzaskos, J.M.; Copeland, R.A. A microplate assay specific for the enzyme aggrecanase (2003), Anal. Biochem., 314, 260-265.
Organisms: Bos taurus
Protein: aggrecanase-1 and 2, i.e. ADAMTS-4 and 5
Substrates and products: QTVTWPDMELPLPRNITEGEARGSVILTVKPIFEVSPSPLK + H2O -> QTVTWPDMELPLPRNITEGE + ARGSVILTVKPIFEVSPSPLK
Inhibitors (-): BB-16 (0.1 mM, complete inhibition of aggrecanase 1 and 2); EDTA (1 mM, complete inhibition of aggrecanase 1 and 2); o-phenanthroline (1 mM, complete inhibition of aggrecanase 1 and 2); SE206 (0.1 mM, complete inhibition of aggrecanase 1 and 2)
KM: 0.48 mM for QTVTWPDMELPLPRNITEGEARGSVILTVKPIFEVSPSPLK (biotinylated peptide containing aggrecanase cleavage site)
Source tissue: cartilage (cartilage culture)
Cloning: ADAMTS-4 and ADAMTS-5

Tortorella, M.D.; Arner, E.C.; Hills, R.; Gormley, J.; Fok, K.; Pegg, L.; Munie, G.; Malfait, A.M. ADAMTS-4 (aggrecanase-1): N-terminal activation mechanisms (2005), Arch. Biochem. Biophys., 444, 34-44.
Organisms: Bos taurus
Substrates and products: aggrecan + H2O -> fragments of aggrecan; brevican + H2O -> ?; versican-1 + H2O -> ?; versican-2 + H2O -> ?
Molecular weight: 64000 Da (SDS-PAGE, active form of ADAMTS-4); 98000 Da (SDS-PAGE, proform of ADAMTS-4)
pH range: 4-10
Temperature optimum: 37 °C
Temperature range: 25-65 °C
Cloning: expressed in Drosophila SF9 cells
Names used: ADAMTS-4; aggrecanase-1

Chockalingam, P.S.; Zeng, W.; Morris, E.A.; Flannery, C.R. Release of hyaluronan and hyaladherins (aggrecan G1 domain and link proteins) from articular cartilage exposed to ADAMTS-4 (aggrecanase 1) or ADAMTS-5 (aggrecanase 2) (2004), Arthritis Rheum., 50, 2839-2848.
Organisms: Homo sapiens
Substrates and products: aggrecan + H2O -> fragments of aggrecan; cartilage disc extract supernantant + H2O -> hyaluron + hyaladherins
Source tissue: articular cartilage
Cloning: expressed in Chinese hamster ovary/A2 cell line
Purification: anion exchange chromatography and cation exchange chromatography
Names used: ADAMTS-4; aggrecanase 1

Behera, A.K.; Hildebrand, E.; Szafranski, J.; Hung, H.H.; Grodzinsky, A.J.; Lafyatis, R.; Koch, A.E.; Kalish, R.; Perides, G.; Steere, A.C.; Hu, L.T. Role of aggrecanase 1 in Lyme arthritis (2006), Arthritis Rheum., 54, 3319-3329.
Organisms: Bos taurus, Homo sapiens, Mus musculus, Mus musculus C3H/HEN
Substrates and products: aggrecan + H2O -> fragments of aggrecan [Mus musculus, Homo sapiens, Bos taurus, Mus musculus C3H/HEN]
Activators (+): 4.2fold enhanced expression during infection with Borrelia burgdorferi [Mus musculus]; 57fold enhanced expression during infection with Borrelia burgdorferi [Bos taurus]; enhanced expression during late-stage infections with Borrelia burgdorferi [Homo sapiens]
Source tissue: articular cartilage [Bos taurus]; chondrocyte [Homo sapiens]; joint [Mus musculus]; synovia [Homo sapiens]
Molecular weight: 40000 Da (SDS-PAGE, activated ADAMTS-4) [Homo sapiens]; 53000 Da (SDS-PAGE, activated ADAMTS-4) [Homo sapiens]
Application: degradation (degradation of cartilage in late-stage Lyme arthritis) [Mus musculus, Homo sapiens, Bos taurus]
Names used: ADAMTS 4 [Mus musculus, Homo sapiens, Bos taurus]; aggrecanase 1 [Mus musculus, Homo sapiens, Bos taurus]

Liacini, A.; Sylvester, J.; Zafarullah, M. Triptolide suppresses proinflammatory cytokine-induced matrix metalloproteinase and aggrecanase-1 gene expression in chondrocytes (2005), Biochem. Biophys. Res. Commun., 327, 320-327.
Organisms: Homo sapiens
Substrates and products: aggrecan + H2O -> fragments of aggrecan
Inhibitors (-): Tripterygium wilfordii Hook F extract; triptolide (600 nM, PG490)
Source tissue: chondrocyte; fibroblast; SW-1353 cell
Names used: a disintegrin and metalloproteinase with thrombospondin motif; ADAMTS4; aggrecanase-1

Westling, J.; Gottschall, P.E.; Thompson, V.P.; Cockburn, A.; Perides, G.; Zimmermann, D.R.; Sandy, J.D. ADAMTS4 (aggrecanase-1) cleaves human brain versican V2 at Glu405-Gln406 to generate glial hyaluronate binding protein (2004), Biochem. J., 377, 787-795.
Organisms: Homo sapiens
Substrates and products: brevican + H2O -> ?; versican V2 + H2O -> glial hyaluronate binding protein + ?
Source tissue: brain; cerebellum; hippocampus
Purification: anion-exchange chromatography
Names used: a disintegrin and metalloproteinase with thrombospondin-1-like motifs; ADAMTS4; aggrecanase-1

Yoshida, K.; Suzuki, Y.; Saito, A.; Fukuda, K.; Hamanishi, C.; Munakata, H. Aggrecanase-1 (ADAMTS-4) interacts with a1-antitrypsin (2005), Biochim. Biophys. Acta, 1725, 152-159.
Organisms: Homo sapiens
Substrates and products: aggrecan + H2O -> fragments of aggrecan
Inhibitors (-): no inhibitory effect of alpha1-antitrypsin
Source tissue: articular cartilage
Molecular weight: 42000 Da (SDS-PAGE, active enzyme); 50000 Da (SDS-PAGE, after incubation with alpha1-antitrypsin suggesting that there ADAMTS-4 has almost no proteolytic activity); 75000 Da (SDS-PAGE, inactive full-length enzyme)
Cloning: expressed in Saccharomyces cerevisiae and COS-7 cells
Application: degradation (abrasion of cartilage aggrecan in rheumatoid arthritis and osteoarthritis)
Names used: ADAMTS-4; aggrecanase-1

Miwa, H.E.; Gerken, T.A.; Huynh, T.D.; Flory, D.M.; Hering, T.M. Mammalian expression of full-length bovine aggrecan and link protein: Formation of recombinant proteoglycan aggregates and analysis of proteolytic cleavage by ADAMTS-4 and MMP-13 (2006), Biochim. Biophys. Acta, 1760, 472-486.
Organisms: Homo sapiens
Substrates and products: aggrecan + H2O -> fragments of aggrecan
Molecular weight: 40000 Da (p40 form of ADAMTS-4 cleaving recombinant bovine aggrecan preferentially within the interglobular domain); 68000 Da (p68 form of ADAMTS-4 cleaving recombinant bovine aggrecan preferentially within the CS-2 domain)
Names used: ADAMTS-4

Noe, M.C.; Natarajan, V.; Snow, S.L.; Mitchell, P.G.; Lopresti-Morrow, L.; Reeves, L.M.; Yocum, S.A.; Carty, T.J.; Barberia, J.A.; Sweeney, F.J.; Liras, J.L.; Vaughn, M.; Hardink, J.R.; Hawkins, J.M.; Tokar, C. Discovery of 3,3-dimethyl-5-hydroxypipecolic hydroxamate-based inhibitors of aggrecanase and MMP-13 (2005), Bioorg. Med. Chem. Lett., 15, 2808-2811.
Organisms: Homo sapiens
Substrates and products: aggrecan + H2O -> fragments of aggrecan
Inhibitors (-): (2R,5R)-1-([4-[(5-fluoro-2-methylbenzyl)oxy]phenyl]sulfonyl)-N,5-dihydroxypiperidine-2-carboxamide (IC50: 145 nM); (2R,5R)-N,5-dihydroxy-1-([4-[(2,4-dichlorobenzyl)oxy]phenyl]sulfonyl)piperidine-2-carboxamide (IC50: 2.1 nM); (2R,5R)-N,5-dihydroxy-1-([4-[(2-bromobenzyl)oxy]phenyl]sulfonyl)piperidine-2-carboxamide (IC50: 16 nM); (2R,5R)-N,5-dihydroxy-1-([4-[(2-chloro-4-fluorobenzyl)oxy]phenyl]sulfonyl)piperidine-2-carboxamide (IC50: 0.5 nM); (2R,5R)-N,5-dihydroxy-1-([4-[(2-ethylbenzyl)oxy]phenyl]sulfonyl)piperidine-2-carboxamide (IC50: 67 nM); (2R,5R)-N,5-dihydroxy-1-([4-[(2-isopropylbenzyl)oxy]phenyl]sulfonyl)piperidine-2-carboxamide (78% inhibition of enzyme activity at 500 nM); (2R,5R)-N,5-dihydroxy-1-([4-[(2-methyl-3-fluorobenzyl)oxy]phenyl]sulfonyl)piperidine-2-carboxamide (IC50: 3.9 nM); (2R,5R)-N,5-dihydroxy-1-([4-[(2-methyl-4-fluorobenzyl)oxy]phenyl]sulfonyl)piperidine-2-carboxamide (IC50: 2.7 nM); (2R,5R)-N,5-dihydroxy-1-([4-[(2-methyl-5-fluorobenzyl)oxy]phenyl]sulfonyl)piperidine-2-carboxamide (IC50: 40 nM); (2R,5R)-N,5-dihydroxy-1-([4-[(2-methylbenzyl)oxy]phenyl]sulfonyl)piperidine-2-carboxamide (IC50: 38 nM); (2R,5R)-N,5-dihydroxy-1-([4-[(3-bromobenzyl)oxy]phenyl]sulfonyl)piperidine-2-carboxamide (57% inhibition of enzyme activity at 500 nM); (2R,5R)-N,5-dihydroxy-1-([4-[(3-methylbenzyl)oxy]phenyl]sulfonyl)piperidine-2-carboxamide (IC50: 100 nM); (2R,5R)-N,5-dihydroxy-1-([4-[(3-methylisothiazol-4-yl)methoxy]phenyl]sulfonyl)piperidine-2-carboxamide (76% inhibition of enzyme activity at 500 nM); (2R,5R)-N,5-dihydroxy-1-([4-[(4-bromobenzyl)oxy]phenyl]sulfonyl)piperidine-2-carboxamide (IC50: 100 nM); (2R,5R)-N,5-dihydroxy-1-([4-[(4-methylbenzyl)oxy]phenyl]sulfonyl)piperidine-2-carboxamide (19% inhibition of enzyme activity at 500 nM); (2R,5R)-N,5-dihydroxy-1-([4-[(4-methylisothiazol-5-yl)methoxy]phenyl]sulfonyl)piperidine-2-carboxamide (55% inhibition of enzyme activity at 500 nM); (2R,5R)-N,5-dihydroxy-1-[[4-(2-chloropyridin-4-ylmethoxy)phenyl]sulfonyl]piperidine-2-carboxamide (IC50: 18 nM); (2R,5R)-N,5-dihydroxy-1-[[4-(2-methylpyridin-3-ylmethoxy)phenyl]sulfonyl]piperidine-2-carboxamide (IC50: 91 nM); (2R,5R)-N,5-dihydroxy-1-[[4-(isoquinolin-4-ylmethoxy)phenyl]sulfonyl]piperidine-2-carboxamide (IC50: 100 nM); (2R,5R)-N,5-dihydroxy-1-[[4-(quinolin-4-ylmethoxy)phenyl]sulfonyl]piperidine-2-carboxamide (IC50: 15 nM)
IC50: 0.0000005 mM for (2R,5R)-N,5-dihydroxy-1-([4-[(2-chloro-4-fluorobenzyl)oxy]phenyl]sulfonyl)piperidine-2-carboxamide (IC50: 0.5 nM); 0.0000021 mM for (2R,5R)-N,5-dihydroxy-1-([4-[(2,4-dichlorobenzyl)oxy]phenyl]sulfonyl)piperidine-2-carboxamide (IC50: 2.1 nM); 0.0000027 mM for (2R,5R)-N,5-dihydroxy-1-([4-[(2-methyl-4-fluorobenzyl)oxy]phenyl]sulfonyl)piperidine-2-carboxamide (IC50: 2.7 nM); 0.0000039 mM for (2R,5R)-N,5-dihydroxy-1-([4-[(2-methyl-3-fluorobenzyl)oxy]phenyl]sulfonyl)piperidine-2-carboxamide (IC50: 3.9 nM); 0.000015 mM for (2R,5R)-N,5-dihydroxy-1-[[4-(quinolin-4-ylmethoxy)phenyl]sulfonyl]piperidine-2-carboxamide (IC50: 15 nM); 0.000016 mM for (2R,5R)-N,5-dihydroxy-1-([4-[(2-bromobenzyl)oxy]phenyl]sulfonyl)piperidine-2-carboxamide (IC50: 16 nM); 0.000018 mM for (2R,5R)-N,5-dihydroxy-1-[[4-(2-chloropyridin-4-ylmethoxy)phenyl]sulfonyl]piperidine-2-carboxamide (IC50: 18 nM); 0.000038 mM for (2R,5R)-N,5-dihydroxy-1-([4-[(2-methylbenzyl)oxy]phenyl]sulfonyl)piperidine-2-carboxamide (IC50: 38 nM); 0.00004 mM for (2R,5R)-N,5-dihydroxy-1-([4-[(2-methyl-5-fluorobenzyl)oxy]phenyl]sulfonyl)piperidine-2-carboxamide (IC50: 40 nM); 0.000067 mM for (2R,5R)-N,5-dihydroxy-1-([4-[(2-ethylbenzyl)oxy]phenyl]sulfonyl)piperidine-2-carboxamide (IC50: 67 nM); 0.000091 mM for (2R,5R)-N,5-dihydroxy-1-[[4-(2-methylpyridin-3-ylmethoxy)phenyl]sulfonyl]piperidine-2-carboxamide (IC50: 91 nM); 0.0001 mM for (2R,5R)-N,5-dihydroxy-1-([4-[(3-methylbenzyl)oxy]phenyl]sulfonyl)piperidine-2-carboxamide (IC50: 100 nM); 0.0001 mM for (2R,5R)-N,5-dihydroxy-1-([4-[(4-bromobenzyl)oxy]phenyl]sulfonyl)piperidine-2-carboxamide (IC50: 100 nM); 0.0001 mM for (2R,5R)-N,5-dihydroxy-1-[[4-(isoquinolin-4-ylmethoxy)phenyl]sulfonyl]piperidine-2-carboxamide (IC50: 100 nM); 0.000145 mM for (2R,5R)-1-([4-[(5-fluoro-2-methylbenzyl)oxy]phenyl]sulfonyl)-N,5-dihydroxypiperidine-2-carboxamide (IC50: 145 nM)
Names used: aggrecanase

Xiang, J.S.; Hu, Y.; Rush, T.S.; Thomason, J.R.; Ipek, M.; Sum, P.E.; Abrous, L.; Sabatini, J.J.; Georgiadis, K.; Reifenberg, E.; Majumdar, M.; Morris, E.A.; Tam, S. Synthesis and biological evaluation of biphenylsulfonamide carboxylate aggrecanase-1 inhibitors (2006), Bioorg. Med. Chem. Lett., 16, 311-316.
Organisms: Rattus norvegicus
Substrates and products: aggrecan + H2O -> fragments of aggrecan
Inhibitors (-): (2R)-2-(biphenyl-4-ylsulfonyl)-3-(1H-indol-2-yl)propanoic acid (IC50: 0.0028 mM); (2R)-2-(biphenyl-4-ylsulfonyl)-3-phenylpropanoic acid (IC50: 0.0043 mM); (2R)-2-(biphenyl-4-ylsulfonyl)pentanedioic acid (IC50: 0.0011 mM); (2R)-2-(biphenyl-4-ylsulfonyl)propanoic acid (IC50: 0.0055 mM); 3-[(biphenyl-4-ylsulfonyl)amino]-4-methylpentanoic acid (IC50: 0.1 mM); N-(biphenyl-3-ylsulfonyl)-D-valine (IC50: 0.1 mM); N-(biphenyl-4-ylsulfonyl)-D-valine (IC50: 0.003 mM); N-(biphenyl-4-ylsulfonyl)-L-valine (IC50: 0.1 mM); N-(biphenyl-4-ylsulfonyl)-N-(pyridin-3-ylmethyl)-D-valine (IC50: 0.012 mM); N-(biphenyl-4-ylsulfonyl)-N-methyl-D-valine (IC50: 0.0016 mM); N-([4'-[(1-benzofuran-2-ylcarbonyl)amino]biphenyl-4-yl]sulfonyl)-D-valine (IC50: 0.0075 mM); N-([4'-[(1-benzofuran-2-ylcarbonyl)oxy]biphenyl-4-yl]sulfonyl)-D-valine (IC50: 0.00035 mM); N-([4'-[(furan-2-yloxy)carbonyl]biphenyl-4-yl]sulfonyl)-D-valine (IC50: 0.0116 mM); N-([4'-[(Z)-2-(1-benzofuran-2-yl)ethenyl]biphenyl-4-yl]sulfonyl)-D-valine (IC50: 0.0004 mM); N-([4'-[2-(1-benzofuran-2-yl)-2-oxoethyl]biphenyl-4-yl]sulfonyl)-D-valine (IC50: 0.0038 mM); N-[(2'-aminobiphenyl-4-yl)sulfonyl]-D-valine (IC50: 0.05 mM); N-[(2'-hydroxybiphenyl-4-yl)sulfonyl]-D-valine (IC50: 0.02 mM); N-[(2-aminobiphenyl-4-yl)sulfonyl]-D-valine (IC50: 0.03 mM); N-[(3'-hydroxybiphenyl-4-yl)sulfonyl]-D-valine (IC50: 0.009 mM); N-[(4'-hydroxybiphenyl-4-yl)sulfonyl]-D-valine (IC50: 0.0046 mM); N-[(4'-[[(3-methyl-1-benzofuran-2-yl)carbonyl]oxy]biphenyl-4-yl)sulfonyl]-D-valine (IC50: 0.000086 mM); N-[(4'-[[(3-methyl-1-benzofuran-2-yl)oxy]methyl]biphenyl-4-yl)sulfonyl]-D-valine (IC50: 0.0007 mM); N-[[4'-(1-benzofuran-2-ylmethoxy)biphenyl-4-yl]sulfonyl]-D-valine (IC50: 0.0014 mM)
IC50: 0.000086 mM for N-[(4'-[[(3-methyl-1-benzofuran-2-yl)carbonyl]oxy]biphenyl-4-yl)sulfonyl]-D-valine (IC50: 0.000086 mM); 0.00035 mM for N-([4'-[(1-benzofuran-2-ylcarbonyl)oxy]biphenyl-4-yl]sulfonyl)-D-valine (IC50: 0.00035 mM); 0.0004 mM for N-([4'-[(Z)-2-(1-benzofuran-2-yl)ethenyl]biphenyl-4-yl]sulfonyl)-D-valine (IC50: 0.0004 mM); 0.0007 mM for N-[(4'-[[(3-methyl-1-benzofuran-2-yl)oxy]methyl]biphenyl-4-yl)sulfonyl]-D-valine (IC50: 0.0007 mM); 0.0011 mM for (2R)-2-(biphenyl-4-ylsulfonyl)pentanedioic acid (IC50: 0.0011 mM); 0.0014 mM for N-[[4'-(1-benzofuran-2-ylmethoxy)biphenyl-4-yl]sulfonyl]-D-valine (IC50: 0.0014 mM); 0.0016 mM for N-(biphenyl-4-ylsulfonyl)-N-methyl-D-valine (IC50: 0.0016 mM); 0.0028 mM for (2R)-2-(biphenyl-4-ylsulfonyl)-3-(1H-indol-2-yl)propanoic acid (IC50: 0.0028 mM); 0.003 mM for N-(biphenyl-4-ylsulfonyl)-D-valine (IC50: 0.003 mM); 0.0038 mM for N-([4'-[2-(1-benzofuran-2-yl)-2-oxoethyl]biphenyl-4-yl]sulfonyl)-D-valine (IC50: 0.0038 mM); 0.0043 mM for (2R)-2-(biphenyl-4-ylsulfonyl)-3-phenylpropanoic acid (IC50: 0.0043 mM); 0.0046 mM for N-[(4'-hydroxybiphenyl-4-yl)sulfonyl]-D-valine (IC50: 0.0046 mM); 0.0055 mM for (2R)-2-(biphenyl-4-ylsulfonyl)propanoic acid (IC50: 0.0055 mM); 0.0075 mM for N-([4'-[(1-benzofuran-2-ylcarbonyl)amino]biphenyl-4-yl]sulfonyl)-D-valine (IC50: 0.0075 mM); 0.009 mM for N-[(3'-hydroxybiphenyl-4-yl)sulfonyl]-D-valine (IC50: 0.009 mM); 0.0116 mM for N-([4'-[(furan-2-yloxy)carbonyl]biphenyl-4-yl]sulfonyl)-D-valine (IC50: 0.0116 mM); 0.012 mM for N-(biphenyl-4-ylsulfonyl)-N-(pyridin-3-ylmethyl)-D-valine (IC50: 0.012 mM); 0.02 mM for N-[(2'-hydroxybiphenyl-4-yl)sulfonyl]-D-valine (IC50: 0.02 mM); 0.03 mM for N-[(2-aminobiphenyl-4-yl)sulfonyl]-D-valine (IC50: 0.03 mM); 0.05 mM for N-[(2'-aminobiphenyl-4-yl)sulfonyl]-D-valine (IC50: 0.05 mM); 0.1 mM for N-(biphenyl-3-ylsulfonyl)-D-valine (IC50: 0.1 mM); 0.1 mM for N-(biphenyl-4-ylsulfonyl)-L-valine (IC50: 0.1 mM); 0.1 mM for 3-[(biphenyl-4-ylsulfonyl)amino]-4-methylpentanoic acid (IC50: 0.1 mM)
Source tissue: cartilage
Names used: agg-1; aggrecanase-1

Cross, A.K.; Haddock, G.; Stock, C.J.; Allan, S.; Surr, J.; Bunning, R.A.; Buttle, D.J.; Woodroofe, M.N. ADAMTS-1 and -4 are up-regulated following transient middle cerebral artery occlusion in the rat and their expression is modulated by TNF in cultured astrocytes (2006), Brain Res., 1088, 19-30.
Organisms: Homo sapiens, Rattus norvegicus
Substrates and products: aggrecan + H2O -> fragments of aggrecan [Homo sapiens, Rattus norvegicus]
Activators (+): tumour necrosis factor [Homo sapiens, Rattus norvegicus]
Inhibitors (-): tissue inhibitor of metalloproteinases 3 [Homo sapiens, Rattus norvegicus]
Source tissue: astrocyte [Homo sapiens]; brain [Rattus norvegicus]
Names used: ADAMTS4 [Homo sapiens, Rattus norvegicus]

Liu, R.; Trzaskos, J.M. Aggrecanase: The family and its inhibitors (2005), Curr. Med. Chem. Anti-Inflamm. Anti-Allergy, 4, 251-264.
Organisms: Bos taurus
Substrates and products: aggrecan + H2O -> fragments of aggrecan; N-procollagen + H2O -> ?
Inhibitors (-): AG3340 (non-peptidomimetric hydroxamate matrix metalloproteinase inhibitor, IC50: 120 nM); alpha2-Macroglobulin; BB-16 (peptidomimetric hydroxamate, synthetic inhibitor originally targeted for matrix metalloproteinases, IC50: 150 nM); chondroitin 6-sulfate; dermatan sulfate; DPC (non-peptidomimetric hydroxamate matrix metalloproteinase inhibitor, IC50: 10 nM); enoxaparin; fibronectin (IC50: 110 nM); heparan sulfate; heparin; Keratan sulfate; marimastat (IC50: 210 nM); SE206 (macrocyclic derivate of BB-16, IC50: 76 nM); tinzaparin; tissue inhibitor of matrix metalloproteinases-3 (TIMP-3)
Ki: 0.0000033 mM for tissue inhibitor of matrix metalloproteinases-3; 0.00002 mM for tinzaparin; 0.00008 mM for enoxaparin
IC50: 0.00001 mM for DPC (non-peptidomimetric hydroxamate matrix metalloproteinase inhibitor, IC50: 10 nM); 0.000076 mM for SE206 (macrocyclic derivate of BB-16, IC50: 76 nM); 0.00011 mM for fibronectin (IC50: 110 nM); 0.00012 mM for AG3340 (non-peptidomimetric hydroxamate matrix metalloproteinase inhibitor, IC50: 120 nM); 0.00015 mM for BB-16 (peptidomimetric hydroxamate, synthetic inhibitor originally targeted for matrix metalloproteinases, IC50: 150 nM); 0.00021 mM for marimastat (IC50: 210 nM)
Source tissue: cartilage
Purification: Macro S strong cation exchange and gelatin-agarose affinity column chromatography
Names used: aggrecanase-1

Held-Feindt, J.; Paredes, E.B.; Bloemer, U.; Seidenbecher, C.; Stark, A.M.; Mehdorn, H.M.; Mentlein, R. Matrix-degrading proteases ADAMTS4 and ADAMTS5 (disintegrins and metalloproteinases with thrombospondin motifs 4 and 5) are expressed in human glioblastomas (2005), Int. J. Cancer, 118, 55-61.
Organisms: Homo sapiens
Substrates and products: aggrecan + H2O -> fragments of aggrecan
Source tissue: glioblastoma cell
Molecular weight: 75000 Da (SDS-PAGE, glycosylated active enzyme form)
Names used: ADAMTS4; aggrecanase-1; disintegrin and metalloproteinase with thrombospondin motif 4

Cross, A.K.; Haddock, G.; Surr, J.; Plumb, J.; Bunning, R.A.; Buttle, D.J.; Woodroofe, M.N. Differential expression of ADAMTS-1, -4, -5 and TIMP-3 in rat spinal cord at different stages of acute experimental autoimmune encephalomyelitis (2006), J. Autoimmun., 26, 16-23.
Organisms: Rattus norvegicus
Substrates and products: aggrecan + H2O -> fragments of aggrecan
Source tissue: spinal cord
Names used: a disintegrin and metalloproteinase with thrombospondin motifs-4; ADAMTS-4

Gao, G.; Plaas, A.; Thompson, V.P.; Jin, S.; Zuo, F.; Sandy, J.D.; J. Biol. Chem. 279, 10042-10051 (2004) ADAMTS4 (aggrecanase-1) activation on the cell surface involves C-terminal cleavage by glycosylphosphatidyl inositol-anchored membrane type 4-matrix metalloproteinase and binding of the activated proteinase to chondroitin sulfate and heparan sulfate on syndecan-1
Organisms: Homo sapiens
Substrates and products: aggrecan + H2O -> fragments of aggrecan
Activators (+): glycosylphosphatidyl inositolanchored membrane type 4-matrix metalloproteinase (MT4-MMP or also called MMP-17); syndecan-1 (proteoglycan form of syndecan-1)
Inhibitors (-): 2-deoxyfluoroglucose (0.01 mM); D-mannosamine (1.5 mM); ADAMTS-4 is not inhibited by 125 nM or less tissue inhibitor of metalloproteinase-1; Tissue inhibitor of metalloproteinase-1 (150 nM or 270 nM)
Localisation: cell surface
Source tissue: chondrosarcoma cell line; fibroblast cell line; JJ012-TS4 cell; VA13-TS4 cell
Variants: E362Q (inactive mutant, single point mutation (G to C) leading to the amino acid change at residue 362 located within the catalytic domain of ADAMTS4)
Molecular weight: 64000 Da (SDS-PAGE)
Names used: ADAMTS-4; ADAMTS4 (a disintegrin and metalloproteinase with thrombospondinlike motif 4); aggrecanase-1

Kashiwagi, M.; Enghild, J.J.; Gendron, C.; Hughes, C.; Caterson, B.; Itoh, Y.; Nagase, H. Altered Proteolytic Activities of ADAMTS-4 Expressed by C-terminal Processing (2004), J. Biol. Chem., 279, 10109-10119.
Organisms: Sus scrofa
Substrates and products: aggrecan + H2O -> fragments of aggrecan; decorin + H2O -> ?; fibromodulin + H2O -> ?; transferrin + H2O -> ?
Inhibitors (-): no inhibition by tissue inhibitor of metalloproteinases 1 or tissue inhibitor of metalloproteinases 2 at 100 nM; tissue inhibitor of metalloproteinases 3 (20 nM, complete inhibition)
Specific activity: 39.8 units/nmol protein, one unit of enzyme activity represents the release of 0.001 mg of glycosaminoglycan/min at 37°C at pH 7.5, wild type enzyme
Source tissue: chondrocyte
Variants: E362A (inactive mutant enzyme with mutation of Glu to Ala at position 362)
Molecular weight: 36000 Da (SDS-PAGE, small amount of ADAMTS4 found in porcupine articular cartilage without interleukin-1alpha treatment); 40000 Da (SDS-PAGE, small amount of ADAMTS4 found in porcupine articular cartilage without interleukin-1alpha treatment); 46000 Da (SDS-PAGE, primary form of ADAMTS4 in the interleukine-1alpha-treated porcupine articular cartilage); 70000 Da (SDS-PAGE, full-length enzyme)
Cloning: expressed in 293-EBNA cells
Purification: anti-FLAG affinity chromatography and S-200 Sephacryl gel filtration
Names used: ADAMTS-4; aggrecanase 1